Antiviral Agents
Homo sapiens, Comparative Toxicogenomics Database, MeSH D000998

Interactions in context:
- Antiviral Agents binds to and results in decreased activity of PDE12 protein (PMID 26055709)
- [Antiviral Agents binds to and results in decreased activity of PDE12 protein] which results in increased abundance of 2',5'-oligoadenylate (PMID 26055709)
